# NorR2 regulon

Organism: Vibrio angustum S14
Source: RegPrecise 3
Regulator type: Transcription factor
Regulation mode: repressor (activator)
Size: 3 genes in 2 operons
Method: comparative genomics reconstruction; positions are relative to the first gene's start codon

Regulated operons:
Operon norR2
  Site: TGTTGTAATAAAGACAACA at -51 (score 5.5)
  norR2 (VAS14_14734): anaerobic nitric oxide reductase transcription regulator, Fis family
Operon hcp-hcr
  Sites: TGATGTAATAATAACAACA at -172 (score 5.8); CGATGTTTTTATTACATCA at -148 (score 5.8)
  hcp (VAS14_14739): Hydroxylamine reductase (EC 1.7.-.-)
  hcr (VAS14_14744): NADH oxidoreductase hcr (EC 1.-.-.-)

Biological process: Nitrosative stress response
Effector: Nitric oxide
Regulator family: Fis
Regulator locus tag: VAS14_14734
Regulog: NorR2 - Vibrionales
